# CD44
Type: protein
Organism: Homo sapiens
Identifier: P16070
Protein name: CD44 antigen

Curated causal relations that act on it:
1. SPP1 (Osteopontin) up-regulates the activity of CD44 by binding.
  Evidence (PMID 34418441; Homo sapiens, fibroblast, pancreatic ductal carcinoma cell): OPN/SPP1 interacts with CD44 to induce cell signaling that modulates cell adhesion, movement, and activation of neoplastic cells leading to tumor progression and metastases
2. ADAM10 (Disintegrin and metalloproteinase domain-containing protein 10) up-regulates the activity of CD44 by cleavage.
  Evidence (PMID 26284334; Homo sapiens): The ADAM proteases are best known for their role in shedding the extracellular domain of transmembrane proteins. Among the transmembrane proteins shed by ADAM10 are notch, HER2, E-cadherin, CD44, L1 and the EGFR ligands, EGF and betacellulin.
3. CAMK2A (Calcium/calmodulin-dependent protein kinase type II subunit alpha) up-regulates the activity of CD44 by phosphorylation at Ser706 (LNGEASKsQEMVHLV).
  Evidence (PMID 11463356; Homo sapiens, fibroblast): In previous studies we have demonstrated that a key control point for this receptor is the phosphorylation of CD44 on a conserved cytoplasmic serine residue, Ser(325). This modification is not required for efficient ligand binding, but is an essential component of CD44-dependent cell migration on a hyaluronan substratum. We demonstrate here that cd44 is phosphorylated to high stoichiometry in resting cells and that ca(2+)/calmodulin-dependent protein kinase ii is a cd44 ser(325) kinase.
4. CAMK2A (Calcium/calmodulin-dependent protein kinase type II subunit alpha) up-regulates CD44 by phosphorylation at Ser706 (LNGEASKsQEMVHLV).
  Evidence (PMID 9580567; Homo sapiens): We demonstrate here that cd44 is phosphorylated to high stoichiometry in resting cells and that ca(2+)/calmodulin-dependent protein kinase ii is a cd44 ser(325) kinase.
5. PRKACA (cAMP-dependent protein kinase catalytic subunit alpha) up-regulates CD44 by phosphorylation at Ser697 (AVEDRKPsGLNGEAS).
  Evidence (PMID 16785995; Homo sapiens): Pka can phosphorylate ser316 directly cd44 s291a and s316a mutants may disrupt downstream signalling events by displacing endogenous cd44 from plasma membrane microdomains.
6. F2R (Proteinase-activated receptor 1) increases the expression of CD44 by transcriptional regulation (indirect).
  Evidence (PMID 21072196; Homo sapiens): Both PAR2 and PAR1 activation resulted in up-regulated expression of several genes (CD44, FOSL1, TNFRSF12A, RAB3A, COPEB, CORO1C, THBS1, SDC4) known to be important in cancer.
7. F2RL1 (Proteinase-activated receptor 2) increases the expression of CD44 by transcriptional regulation (indirect).
  Evidence (PMID 21072196; Homo sapiens): Both PAR2 and PAR1 activation resulted in up-regulated expression of several genes (CD44, FOSL1, TNFRSF12A, RAB3A, COPEB, CORO1C, THBS1, SDC4) known to be important in cancer.
8. NOTCH1 (Neurogenic locus notch homolog protein 1) increases the expression of CD44 by transcriptional regulation (indirect).
  Evidence (PMID 10933396; Homo sapiens, thymoma cell): Activation of notch1 signaling in dp thymocytes and thymoma cell lines results in the upregulation of cd25 and cd44 expression
9. NUP98-HOXA9 (fusion protein) increases the expression of CD44 by transcriptional regulation (indirect).
  Evidence (PMID 17442773; Homo sapiens): Over 102 cytoplasmic mRNAs were significantly altered in K562 myeloid leukemic cells transduced with NUP98‐HOXA9, 92 being increased and only 10 decreased. CD44 is also upregulated by NUP98‐HOXA9.
10. SNAI2 (Zinc finger protein SNAI2) increases the expression of CD44 by transcriptional regulation (indirect).
  Evidence (PMID 20509143; Homo sapiens, breast cancer cell): SLUG up-regulation engenders breast cancer cells with stem cell-like properties including enhanced expression of CD44 and Jagged-1 in conjunction with estrogen receptor alpha down-regulation, growth as mammospheres, and extracellular matrix invasiveness.
11. SPP1 (Osteopontin) increases the expression of CD44 by transcriptional regulation (indirect).
  Evidence (PMID 34418441; Homo sapiens, fibroblast, pancreatic ductal carcinoma cell): The OPN/SPP1 KD CAF-CM treated cells significantly reduced the OPN/SPP1, ALDH1A1, ALDH1A3, CD44, KLF4, SOX2, OCT3/4, SOX9, BMI1, and NANOG
12. TWIST1 (Twist-related protein 1) increases the expression of CD44 by transcriptional regulation (indirect).
  Evidence (PMID 17487558; Homo sapiens, HEY cell): Immunoblot analysis showed that HEY/si-TWIST cells exhibited decreased expression levels of CD29, CD44 and CD54 compared to those of HEY/si-scrambled cells
13. TWIST2 (Twist-related protein 2) increases the expression of CD44 by transcriptional regulation (indirect).
  Evidence (PMID 17487558; Homo sapiens, HEY cell): Immunoblot analysis showed that HEY/si-TWIST cells exhibited decreased expression levels of CD29, CD44 and CD54 compared to those of HEY/si-scrambled cells
14. ZMYND8 (MYND-type zinc finger-containing chromatin reader ZMYND8) represses the expression of CD44 by transcriptional regulation.
  Evidence (PMID 27477906; Homo sapiens, prostate cancer cell line): Our quantitative ChIP experiments confirmed that ZMYND8 and JARID1D were co-localized at Slug, CD44, VEGFA, and EGFR genes (Figures 4F–4I). Our ChIP results also showed that ZMYND8 repressed and occupied other JARID1D target genes, such as the matrix metalloproteinase 1 (MMP1) and MMP3, that we previously reported